Enzyme class EC 2.7.11.-: Transferases > Transferring phosphorus-containing groups > Protein-serine/threonine kinases

Members:

- EC 2.7.11.1: non-specific serine/threonine protein kinase. (1) L-seryl-[protein] + ATP = O-phospho-L-seryl-[protein] + ADP + H(+). (2) L-threonyl-[protein] + ATP = O-phospho-L-threonyl-[protein] + ADP + H(+)
- EC 2.7.11.2: [pyruvate dehydrogenase (acetyl-transferring)] kinase. L-seryl-[pyruvate dehydrogenase E1 alpha subunit] + ATP = O-phospho-L-seryl-[pyruvate dehydrogenase E1 alpha subunit] + ADP + H(+)
- EC 2.7.11.3: dephospho-[reductase kinase] kinase. ATP + dephospho-[[hydroxymethylglutaryl-CoA reductase (NADPH)] kinase] = ADP + [[hydroxymethylglutaryl-CoA reductase (NADPH)] kinase]
- EC 2.7.11.4: [3-methyl-2-oxobutanoate dehydrogenase (acetyl-transferring)] kinase. L-seryl-[3-methyl-2-oxobutanoate dehydrogenase] + ATP = O-phospho-L-seryl-[3-methyl-2-oxobutanoate dehydrogenase] + ADP + H(+)
- EC 2.7.11.5: [isocitrate dehydrogenase (NADP(+))] kinase. L-seryl-[isocitrate dehydrogenase] + ATP = O-phospho-L-seryl-[isocitrate dehydrogenase] + ADP + H(+)
- EC 2.7.11.6: [tyrosine 3-monooxygenase] kinase. L-seryl-[tyrosine-3-monooxygenase] + ATP = O-phospho-L-seryl-[tyrosine-3-monooxygenase] + ADP + H(+)
- EC 2.7.11.7: [myosin heavy-chain] kinase. L-threonyl-[myosin heavy-chain] + ATP = O-phospho-L-threonyl-[myosin heavy-chain] + ADP + H(+)
- EC 2.7.11.8: Fas-activated serine/threonine kinase. (1) L-seryl-[Fas-activated protein] + ATP = O-phospho-L-seryl-[Fas-activated protein] + ADP + H(+). (2) L-threonyl-[Fas-activated protein] + ATP = O-phospho-L-threonyl-[Fas-activated protein] + ADP + H(+)
- EC 2.7.11.9: [Goodpasture-antigen-binding protein] kinase. (1) L-seryl-[Goodpasture antigen-binding protein] + ATP = O-phospho-L-seryl-[Goodpasture antigen-binding protein] + ADP + H(+). (2) L-threonyl-[Goodpasture antigen-binding protein] + ATP = O-phospho-L-threonyl-[Goodpasture antigen-binding protein] + ADP + H(+)
- EC 2.7.11.10: IkappaB kinase. L-seryl-[I-kappa-B protein] + ATP = O-phospho-L-seryl-[I-kappa-B protein] + ADP + H(+)
- EC 2.7.11.11: cAMP-dependent protein kinase. (1) L-seryl-[protein] + ATP = O-phospho-L-seryl-[protein] + ADP + H(+). (2) L-threonyl-[protein] + ATP = O-phospho-L-threonyl-[protein] + ADP + H(+)
- EC 2.7.11.12: cGMP-dependent protein kinase. (1) L-seryl-[protein] + ATP = O-phospho-L-seryl-[protein] + ADP + H(+). (2) L-threonyl-[protein] + ATP = O-phospho-L-threonyl-[protein] + ADP + H(+)
- EC 2.7.11.13: protein kinase C. (1) L-seryl-[protein] + ATP = O-phospho-L-seryl-[protein] + ADP + H(+). (2) L-threonyl-[protein] + ATP = O-phospho-L-threonyl-[protein] + ADP + H(+)
- EC 2.7.11.14: rhodopsin kinase. (1) L-seryl-[rhodopsin] + ATP = O-phospho-L-seryl-[rhodopsin] + ADP + H(+). (2) L-threonyl-[rhodopsin] + ATP = O-phospho-L-threonyl-[rhodopsin] + ADP + H(+)
- EC 2.7.11.15: [beta-adrenergic-receptor] kinase. [beta-adrenergic receptor] + ATP = [beta-adrenergic receptor]-phosphate + ADP + H(+)
- EC 2.7.11.16: [G-protein-coupled receptor] kinase. [G protein-coupled receptor] + ATP = [G protein-coupled receptor]-phosphate + ADP + H(+)
- EC 2.7.11.17: calcium/calmodulin-dependent protein kinase. (1) L-seryl-[protein] + ATP = O-phospho-L-seryl-[protein] + ADP + H(+). (2) L-threonyl-[protein] + ATP = O-phospho-L-threonyl-[protein] + ADP + H(+)
- EC 2.7.11.18: [myosin light-chain] kinase. (1) L-seryl-[myosin light chain] + ATP = O-phospho-L-seryl-[myosin light chain] + ADP + H(+). (2) L-threonyl-[myosin light chain] + ATP = O-phospho-L-threonyl-[myosin light chain] + ADP + H(+)
- EC 2.7.11.19: phosphorylase kinase. 2 ATP + phosphorylase b = 2 ADP + phosphorylase a
- EC 2.7.11.20: [elongation factor 2] kinase. [translation elongation factor 2] + ATP = [translation elongation factor 2]-phosphate + ADP + H(+)
- EC 2.7.11.21: polo kinase. (1) L-seryl-[protein] + ATP = O-phospho-L-seryl-[protein] + ADP + H(+). (2) L-threonyl-[protein] + ATP = O-phospho-L-threonyl-[protein] + ADP + H(+)
- EC 2.7.11.22: cyclin-dependent kinase. (1) L-seryl-[protein] + ATP = O-phospho-L-seryl-[protein] + ADP + H(+). (2) L-threonyl-[protein] + ATP = O-phospho-L-threonyl-[protein] + ADP + H(+)
- EC 2.7.11.23: [RNA-polymerase]-subunit kinase. [DNA-directed RNA polymerase] + ATP = phospho-[DNA-directed RNA polymerase] + ADP + H(+)
- EC 2.7.11.24: mitogen-activated protein kinase. (1) L-seryl-[protein] + ATP = O-phospho-L-seryl-[protein] + ADP + H(+). (2) L-threonyl-[protein] + ATP = O-phospho-L-threonyl-[protein] + ADP + H(+)
- EC 2.7.11.25: mitogen-activated protein kinase kinase kinase. (1) L-seryl-[protein] + ATP = O-phospho-L-seryl-[protein] + ADP + H(+). (2) L-threonyl-[protein] + ATP = O-phospho-L-threonyl-[protein] + ADP + H(+)
- EC 2.7.11.26: [tau protein] kinase. (1) L-seryl-[tau protein] + ATP = O-phospho-L-seryl-[tau protein] + ADP + H(+). (2) L-threonyl-[tau protein] + ATP = O-phospho-L-threonyl-[tau protein] + ADP + H(+)
- EC 2.7.11.27: Transferred entry: 2.7.11.31 ([hydroxymethylglutaryl-CoA reductase (NADPH)] kinase)
- EC 2.7.11.28: tropomyosin kinase. ATP + [tropomyosin] = ADP + [tropomyosin] phosphate
- EC 2.7.11.29: [low-density-lipoprotein receptor] kinase. L-seryl-[low-density-lipoprotein receptor] + ATP = O-phospho-L-seryl-[low-density-lipoprotein receptor] + ADP + H(+)
- EC 2.7.11.30: receptor protein serine/threonine kinase. (1) L-seryl-[receptor-protein] + ATP = O-phospho-L-seryl-[receptor-protein] + ADP + H(+). (2) L-threonyl-[receptor-protein] + ATP = O-phospho-L-threonyl-[receptor-protein] + ADP + H(+)
- EC 2.7.11.31: [hydroxymethylglutaryl-CoA reductase (NADPH)] kinase. L-seryl-[3-hydroxy-3-methylglutaryl-coenzyme A reductase] + ATP = O-phospho-L-seryl-[3-hydroxy-3-methylglutaryl-coenzyme A reductase] + ADP + H(+)
- EC 2.7.11.32: [pyruvate, phosphate dikinase] kinase. N(tele)-phospho-L-histidyl/L-threonyl-[pyruvate, phosphate dikinase] + ADP = N(tele)-phospho-L-histidyl/O-phospho-L-threonyl-[pyruvate, phosphate dikinase] + AMP + H(+)
- EC 2.7.11.33: [pyruvate, water dikinase] kinase. [pyruvate, water dikinase] + ADP = [pyruvate, water dikinase]-phosphate + AMP + H(+)
- EC 2.7.11.34: NEK6-subfamily protein kinase. (1) L-seryl-[protein] + ATP = O-phospho-L-seryl-[protein] + ADP + H(+). (2) L-threonyl-[protein] + ATP = O-phospho-L-threonyl-[protein] + ADP + H(+)
- EC 2.7.11.35: CRIK-subfamily protein kinase. (1) L-seryl-[protein] + ATP = O-phospho-L-seryl-[protein] + ADP + H(+). (2) L-threonyl-[protein] + ATP = O-phospho-L-threonyl-[protein] + ADP + H(+)
- EC 2.7.11.36: MASTL-subfamily protein kinase. (1) L-seryl-[protein] + ATP = O-phospho-L-seryl-[protein] + ADP + H(+). (2) L-threonyl-[protein] + ATP = O-phospho-L-threonyl-[protein] + ADP + H(+)
- EC 2.7.11.37: MAST-subfamily kinase. (1) L-seryl-[protein] + ATP = O-phospho-L-seryl-[protein] + ADP + H(+). (2) L-threonyl-[protein] + ATP = O-phospho-L-threonyl-[protein] + ADP + H(+)
- EC 2.7.11.38: NEK9 subfamily protein kinase. (1) L-seryl-[protein] + ATP = O-phospho-L-seryl-[protein] + ADP + H(+). (2) L-threonyl-[protein] + ATP = O-phospho-L-threonyl-[protein] + ADP + H(+)
- EC 2.7.11.39: ROCK-subfamily protein kinase. (1) L-seryl-[protein] + ATP = O-phospho-L-seryl-[protein] + ADP + H(+). (2) L-threonyl-[protein] + ATP = O-phospho-L-threonyl-[protein] + ADP + H(+)
- EC 2.7.11.n1: Transferred entry: 2.7.11.32 ([pyruvate, phosphate dikinase] kinase)
- EC 2.7.11.n2: Transferred entry: 2.7.11.33 ([pyruvate, water dikinase] kinase)
